Mir147 (MGI:MGI:2676832)
GO-CAM causal activity model. Organism: Mus musculus.

Annotated activities:
- Mir147 acts causally upstream of or within negative regulation of inflammatory response [PMID 19721002]
- Mir147 has no recorded molecular function [GO_REF:0000015]
- Mir147 acts causally upstream of or within cellular response to lipopolysaccharide [PMID 21247879]
- Mir147 acts causally upstream of or within BMP signaling pathway [PMID 19520079]
Other statements:
- Mir147 has no recorded location [GO_REF:0000015]